A human disease entry

[Pathogens]
  Human herpesvirus 6
  Human herpesvirus 7

The disease described above: Pityriasis rosea
KEGG disease H01660
Category: Skin disease

Pityriasis rosea (PR) is an acute exanthem, which prevalently affects children and young adults. The cause of PR is uncertain but epidemiological (seasonal variation and clustering in communities) and clinical features suggest an infective agent. Light and electron microscopy findings suggest infection with human herpesviruses 6 and 7 (HHV-6/7). HHV-6 and HHV-7 may also interact with each other, explaining recurrences and atypical presentations. PR is self limiting and resolves within one to three months. It typically starts with the development of a large erythematous scaly plaque also called the herald patch or mother patch on trunk or neck, which is followed by an eruption of multiple secondary small erythematous scaly lesions located predominantly on the trunk and following the lines of cleavage on the back (Christmas tree or inverted fir tree appearance). Collarette scaling is seen typically. The eruption is usually preceded by a prodrome of sore throat, gastrointestinal disturbance, fever, and arthralgia. A case of PR is diagnosed mainly on clinical grounds. A biopsy is needed in atypical cases, and it mainly helps in excluding other differentials rather than diagnosing PR as the histopathological examination in a case of PR is relatively nonspecific and resembles a subacute or chronic dermatitis. As PR is a self-limiting disorder, most patients just need to be counseled regarding the natural course of the disease instead of putting them on an aggressive treatment protocol. Most patients would just need emollients, antihistaminics, and sometimes topical steroids to control pruritus.

[Classification]
  Human diseases in ICD-11 classification > 14 Diseases of the skin > Certain skin disorders attributable to infection or infestation > Certain skin disorders attributable to viral infection > Certain dermatoses with suspected viral aetiology > EA10  Pityriasis rosea

[Cross-references]
  ICD-11: EA10
  MeSH: D017515

[References]
  Guarneri F et al. Pityriasis rosea of Gibert: immunological aspects. J Eur Acad Dermatol Venereol 29:21-5 (2015) doi:10.1111/jdv.12701
  Mahajan K et al. Pityriasis Rosea: An Update on Etiopathogenesis and Management of Difficult Aspects. Indian J Dermatol 61:375-84 (2016) doi:10.4103/0019-5154.185699
  Eisman S and Sinclair R. Pityriasis rosea. BMJ 351:h5233 (2015) doi:10.1136/bmj.h5233
  Chuh AA et al. Human herpesvirus 6 and 7 DNA in peripheral blood leucocytes and plasma in patients with pityriasis rosea by polymerase chain reaction: a prospective case control study. Acta Derm Venereol 81:289-90 (2001) doi:10.1080/00015550152572958
